Organism: Homo sapiens

## Subunits
Alpha-type platelet-derived growth factor receptor (PDGFRA, UniProt P16234), EC 2.7.10.1. Receptor that binds both PDGFA and PDGFB and has a tyrosine-protein kinase activity
Tyrosine-protein phosphatase non-receptor type 11 (PTPN11, UniProt Q06124), EC 3.1.3.48. Acts downstream of various receptor and cytoplasmic protein tyrosine kinases to participate in the signal transduction from the cell surface to the nucleus. Dephosphorylates ROCK2 at Tyr-722 resulting in stimulatation of its RhoA binding activity.

Enzyme or complex: PDGFRA-SHP-2 complex, PDGF stimulated